MNXR202928: reaction in the MetaNetX namespace

Reaction: NADH (MNXM10) + a very-long-chain 3-oxoacyl-CoA (MNXM148558) = a very-long-chain (3S)-hydroxyacyl-CoA (MNXM1561340) + NAD(+) (MNXM8)
Not balanced or not checked.
Compounds:
- NADH (MNXM10; chebi:57945), C21H27N7O14P2, charge -2, SMILES NC(=O)C1=CN([C@@H]2O[C@H](COP(=O)([O-])OP(=O)([O-])OC[C@H]3O[C@@H](N4C=NC5=C4N=CN=C5N)[C@H](O)[C@@H]3O)[C@@H](O)[C@H]2O)C=CC1
- a very-long-chain 3-oxoacyl-CoA (MNXM148558; chebi:90725), C24H33N7O18P3S*, charge -4, SMILES [*]C(=O)CC(=O)SCCNC(=O)CCNC(=O)[C@H](O)C(C)(C)COP(=O)([O-])OP(=O)([O-])OC[C@H]1O[C@@H](N2C=NC3=C2N=CN=C3N)[C@H](O)[C@@H]1OP(=O)([O-])[O-]
- a very-long-chain (3S)-hydroxyacyl-CoA (MNXM1561340; chebi:229600), C24H35N7O18P3S*, charge -4, SMILES [*][C@H](O)CC(=O)SCCNC(=O)CCNC(=O)[C@H](O)C(C)(C)COP(=O)([O-])OP(=O)([O-])OC[C@H]1O[C@@H](N2C=NC3=C2N=CN=C3N)[C@H](O)[C@@H]1OP(=O)([O-])[O-]
- NAD(+) (MNXM8; chebi:57540), C21H26N7O14P2, charge -1, SMILES NC(=O)C1=CC=C[N+]([C@@H]2O[C@H](COP(=O)([O-])OP(=O)([O-])OC[C@H]3O[C@@H](N4C=NC5=C4N=CN=C5N)[C@H](O)[C@@H]3O)[C@@H](O)[C@H]2O)=C1

The same reaction in each source database:
- Rhea 78927: a very-long-chain (3S)-hydroxyacyl-CoA + NAD(+) = a very-long-chain 3-oxoacyl-CoA + NADH + H(+)
